Reaction: Plastoquinol [side 1] + dihydroxyacetone phosphate [side 2] = Plastoquinone [side 1] + sn-glycerol 3-phosphate [side 2]
Not balanced or not checked. Transport between compartments.
Compounds:
- Plastoquinol (MNXM145595; biggM:pqh2)
- dihydroxyacetone phosphate (MNXM77; chebi:57642), C3H5O6P, charge -2, SMILES O=C(CO)COP(=O)([O-])[O-]
- Plastoquinone (MNXM145596; biggM:pq)
- sn-glycerol 3-phosphate (MNXM66; chebi:57597), C3H7O6P, charge -2, SMILES O=P([O-])([O-])OC[C@H](O)CO

The same reaction in each source database:
- BiGG: Dihydroxyacetone phosphate [cytosol] + Plastoquinol [y] = Glycerol 3-phosphate [cytosol] + Plastoquinone [y]
- BiGG: Dihydroxyacetone phosphate [cytosol] + Plastoquinol [u] = Glycerol 3-phosphate [cytosol] + Plastoquinone [u]

Names: Glycerol-3-phosphate dehydrogenase (periplasm;PQ); Glycerol-3-phosphate dehydrogenase (thylakoid;PQ)

Source identifiers: BiGG G3PDap, BiGG G3PDau
MetaNetX MNXR157501
